Pathway figure: Tetraploidization event shaped the Aquilaria sinensis genome and contributed to the ability of sesquiterpenes synthesis
Paper: A tetraploidization event shaped the Aquilaria sinensis genome and contributed to the ability of sesquiterpenes synthesis. Fanbo Meng, et al. BMC Genomics. 2021;22:647. PMC8424979, F5
Text mining of the figure suggests these Homo sapiens genes: KLHL27, HMGCR, MVD, FDPS

Caption: Inferred Sesquiterpene Biosynthesis Related Genes and Their Expression Profiles in the Stem of A. sinensis at Three Different States. The sesquiterpenoid biosynthesis related genes in grape, cacao, and A. sinensis, including genes in the mevalonic acid (MVA) pathway, 1-deoxy-D-xylulose-5-phosphate (DOXP) or methylerythritol phosphate (MEP) pathway, and sesquiterpenoid biosynthesis. The notation ‘1-1-1’ indicates that one gene was identified in grape, cacao, and A. sinensis, respectively. Gene expression level in the three different states (intact, wounded 5 days, and wounded 5 + 1 days) of A. sinensis stems was characterized by the TPM value. The dark red color indicates high expression levels in different states
